32 reactions in ModelSEED biochemistry, ordered through shared intermediates.

1. NAD + UDP-glucose <=> NADH + H+ + UDP-3-ketoglucose
  R06594, rxn04447; dG'0 2.9 +/- 0.6 kcal/mol (eQuilibrator)
2. L-Glutamine + 2 H+ + UDP-3-ketoglucose <=> L-Glutamate + UDP-kanosamine
  RXN-9579.c, rxn25678
3. H2O + UDP-kanosamine => UDP + H+ + Kanosamine
  RXN-9580.c, rxn25679; EC 3.1.4.-; dG'0 -5.9 +/- 0.4 kcal/mol (eQuilibrator)
4. Kanosamine => Kanosamine 6-phosphate
  R06588, rxn04441
5. Kanosamine 6-phosphate <=> Aminofructose 6-phosphate
  R06589, rxn04442; EC 5.3.1.-; dG'0 0.2 +/- 0.1 kcal/mol (eQuilibrator)
6. ribose-5-phosphate + Aminofructose 6-phosphate => Sedoheptulose7-phosphate + Iminoerythrose 4-phosphate
  sedoheptulose-7-phosphate:D-glyceraldehyde-3-phosphate glycolaldehydetransferase, rxn04443; EC 2.2.1.1
7. H2O + Phosphoenolpyruvate + Iminoerythrose 4-phosphate <=> Phosphate + AminoDAHP
  phosphoenolpyruvate:imino-D-erythrose-4-phosphate C-(1-carboxyvinyl)transferase (phosphate hydrolysing, 2-carboxy-2-oxoethyl-forming), rxn04444
8. AminoDAHP => Phosphate + AminoDHQ
  R06592, rxn04445
9. AminoDHQ => H2O + AminoDHS
  R06593, rxn04446; dG'0 -13.5 +/- 0.7 kcal/mol (eQuilibrator)
10. AminoDHS => H2O + H+ + AHBA
  R06595, rxn04448; EC 4.2.1.144
11. ATP + AHBA + Polyketide-ACP-Proteins <=> PPi + AMP + Amino-Hydroxybenzoyl-Acps
  RXN-9593.c, rxn25686
12. NADPH + 4 H+ + Malonyl-CoA + 2 D-methylmalonyl-CoA + Amino-Hydroxybenzoyl-Acps <=> NADP + 3 CoA + 3 CO2 + Rifamycin-Tetraketide-Acps
  RXN-9594.c, rxn25687
13. Rifamycin-Tetraketide-Acps <=> Rifamycin-Cyc-Pentaketide-Acps
  RXN-9595.c, rxn25688
14. 4 NADPH + 14 H+ + Malonyl-CoA + 5 D-methylmalonyl-CoA + Rifamycin-Cyc-Pentaketide-Acps <=> 2 H2O + 4 NADP + 6 CoA + 6 CO2 + Rifamycin-Undecaketide-Acps
  RXN-9602.c, rxn25696
15. Rifamycin-Undecaketide-Acps <=> Proansamycin X + Polyketide-ACP-Proteins
  RXN-9604.c, rxn25698
16. Proansamycin X => 3 H+ + 34alpha-deoxy-rifamycin W
  RXN-9605.c, rxn25699
17. 34alpha-deoxy-rifamycin W => Rifamycin W
  RXN-9606.c, rxn25700
18. Rifamycin W <=> 2 H+ + Rifamycin W-hemiacetal
  R06992, rxn07178
19. H+ + Rifamycin W-hemiacetal <=> Demethyl-desacetyl-rifamycin S
  R06994, rxn04801
20. Demethyl-desacetyl-rifamycin S + Donor-H2 <=> H+ + Demethyl-desacetyl-rifamycin SV + Acceptor
  unnamed reaction, rxn47690
21. Demethyl-desacetyl-rifamycin SV => H+ + Demethyl-desacetyl-rifamycin S
  R06996, rxn04803
22. NAD + UDP-GLUCOSE <=> NADH + H+ + UDP-3-ketoglucose
  RXN-9578.c, rxn25677; dG'0 2.2 +/- 0.4 kcal/mol (eQuilibrator)
23. L-Glutamine + UDP-3-ketoglucose <=> 2-Oxoglutaramate + UDP-kanosamine
  unnamed reaction, rxn43236
24. Rifamycin => Rifamycin B
  R06600, rxn04452
25. Demethyl-desacetyl-rifamycin SV => 27-O-Demethyl-rifamycin SV
  R06997, rxn04804
26. 27-O-Demethyl-rifamycin SV <=> Rifamycin
  S-adenosyl-L-methionine:27-O-demethylrifamycin-SV 27-O-methyltransferase, rxn04805; EC 2.1.1.-
27. ATP + Kanosamine <=> ADP + H+ + Kanosamine 6-phosphate
  ATP:kanosamine 6-phosphotransferase, rxn39734; EC 2.7.1.179; dG'0 -1.9 +/- 0.4 kcal/mol (eQuilibrator)
28. Acetyl-CoA + Demethyl-desacetyl-rifamycin SV <=> CoA + 27-O-Demethyl-rifamycin SV
  unnamed reaction, rxn39784
29. S-Adenosyl-L-methionine + 27-O-Demethyl-rifamycin SV <=> S-Adenosyl-homocysteine + H+ + Rifamycin
  S-adenosyl-L-methionine:27-O-demethylrifamycin-SV 27-O-methyltransferase, rxn39785; EC 2.1.1.315
30. H+ + Rifamycin W + Acceptor <=> Rifamycin W-hemiacetal + Donor-H2
  unnamed reaction, rxn44097
31. Proansamycin X + Acceptor <=> 34alpha-deoxy-rifamycin W + Donor-H2
  unnamed reaction, rxn45102
32. 6 NADPH + 12 H+ + Malonyl-CoA + 5 D-methylmalonyl-CoA + Rifamycin-Cyc-Pentaketide-Acps <=> 2 H2O + 6 NADP + 6 CoA + 6 CO2 + Rifamycin-Undecaketide-Acps
  unnamed reaction, rxn46773

The MetaCyc pathway above is superpathway of rifamycin B biosynthesis.
Classes: Antibiotic Biosynthesis; Secondary Metabolite Biosynthesis
Contains: 3-amino-5-hydroxybenzoate biosynthesis; kanosamine biosynthesis I; rifamycin B biosynthesis